Lysosomes and Their Role in Regulating the Metabolism of Hematopoietic Stem Cells
Lysosomes and Their Role in Regulating the Metabolism of Hematopoietic Stem Cells. Tasleem Arif. Biology (Basel). 2022 Oct;11(10):1410. PMC9598322, F3

Role of mitochondria and lysosomes in HSC maintenance. The metabolic mechanisms that aid in HSC self-renewal, differentiation, and glycolysis fuel the metabolic pathway for active HSCs. In the glycolysis pathway, glucose is degraded into glucose-6P, which undergoes a series of reactions and is converted to pyruvate. Pyruvate generates energy for active HSCs in the TCA cycle. Simultaneously, the production of nucleotides like purine and pyrimidine also requires glucose-6P and utilizes in the pentose phosphate pathway, which is critical for cell proliferation and activating HSCs adapted with permission []. Alternatively, HSCs are activated by unknown mechanisms byproducts such as amino acids (AAs), or other nutrients release from the lysosomes may be shuttled to the mitochondria from the cytosol, where they are converted to acetyl-CoA and enter the TCA cycle to produce ATP. HSCs are activated when TCA cycle is activated by alpha-ketoglutarate (α-KG), the end product of glutamine in the mitochondria. Instead of using glucose for energy generation, the catabolism of branched-chain amino acids (BCAAs) also feeds the TCA cycle through α-KG to produce ATP. FAO, a crucial ATP-producing catabolic pathway, feeds the TCA cycle rather than glycolysis. Long-chain fatty acids are converted into short chain fatty acyl-CoA in the cytosol and subsequently transported by carnitine palmitoyltransferase 1 (CPT1), carnitine-acylcarnitine translocase (CACT), and carnitine palmitoyltransferase (CPT2) into the mitochondria through carnitine pathway. Here, β-oxidation yields acetyl-CoA to drive the TCA cycle adapted with permission []. FAO is vital to HSC maintenance. Created with BioRender.com 21 September 2022.
